Dynorphins
Rattus norvegicus, Comparative Toxicogenomics Database, MeSH D004399

Dynorphins analog binds to protein:
- Oprk1, Oprm1 (PMID 11270320)

Dynorphins results in decreased secretion of protein:
- Crh (PMID 3031743)

Interactions in context:
- Dynorphins inhibits the reaction [Nitroprusside results in increased secretion of CRH protein] (PMID 3031743)
- Naltrexone affects the reaction [Dynorphins results in decreased secretion of CRH protein] (PMID 3031743)
- Dynorphins binds to and results in increased activity of OPRK1 protein (PMID 11676193)
- norbinaltorphimine inhibits the reaction [Dynorphins binds to and results in increased activity of OPRK1 protein] (PMID 11676193)
